Honey Bee Immune Pathways—Highlighting Genes Implicated in Antiviral Immune Responses
Honey Bee and Bumble Bee Antiviral Defense. Alexander J. McMenamin, et al. Viruses. 2018 Aug;10(8):395. PMC6115922, F1

Honey Bee Immune Pathways—Highlighting Genes Implicated in Antiviral Immune Responses. The honey bee genome encodes major members of insect immune pathways including: Jak/STAT (Janus kinase/Signal Transducer and Activator of Transcription); RNAi (RNA interference); Toll via NF-κB (Nuclear Factor κB/Dorsal); Imd (Immune deficiency) via NF-κB/Relish; JNK (c-Jun N-terminal kinase); and MAPK (Mitogen-Activated Protein Kinases), as well as orthologues of genes involved in the heat shock response (Hsp), autophagy, eicosanoid biosynthesis, endocytosis, melanization, and prophenoloxidase (PPO) response. Bold text indicates genes and proteins differentially expressed in virus-infected honey bees and/or bumble bees. The first step in immune activation is host recognition of pathogen-associated molecular patterns (PAMPs) including viral dsRNA, bacterial peptidoglycans, and fungal β-glucans. In general, the Toll pathway is involved in defense against Gram(+) bacteria and fungi and the Imd pathway is activated by Gram(−) bacteria, but specific host-pathogen interactions are unique. This is particularly true for host—virus interactions since data from fruit-flies, mosquitoes, and honey bees indicate differential activation of immune genes and pathways. The Jak/STAT pathway is activated via ligand binding to the Domeless receptor; while Drosophila melanogaster (Dm) express Domeless ligands (unpaired, upd, upd2, and upd3), a honey bee upd orthologue has not been identified. Following Domeless-ligand binding, Hopscotch Janus kinases are transphosphorylated, leading to phosphorylation and dimerization of STAT92E-like proteins. Activated STATs transcriptionally regulate antimicrobial effectors TEP7 (Thioester-containing protein 7), TEPA, TEPB, and the Jak/STAT inhibitor SOCS (Suppressor of Cytokine Signaling). The honey bee genome also encodes for D-PIAS (Protein Inhibitor of Activated STAT), another inhibitor of the Jak/STAT pathway. The RNAi-pathway is initiated by DmDicer-2 cleavage of viral dsRNA into 21–22 bp siRNAs; AmDicer-like shares ~30% aa identity with DmDicer-2. The siRNAs are then loaded into Ago2 (Argonaute-2), the catalytic component of the RISC (RNA Induced Silencing Complex). A single strand of the siRNA is retained in the RISC and used to specifically target cognate viral genome sequences for cleavage. In addition, DmDicer-2 serves as a dsRNA sensor that mediates a signal transduction cascade resulting in increased expression of DmVago, which suppresses viral replication. AmDicer-like may serve as a dsRNA sensor, as honey bees have a vago orthologue which is up-regulated in DWV-infected honey bees, but not Sindbis-GFP-infected honey bees. In B. terrestris, Vago limits viral infection in fat bodies in a Dicer-dependent manner. Though the mechanism(s) of non-specific dsRNA-mediated antiviral responses in bees require additional characterization, a putative serine/threonine cyclin-dependent kinase (MF 116383) is involved in this virus-limiting response in honey bees. Additionally, several members of the heat shock protein family exhibit increased expression in Sindbis-GFP infected honey bees (i.e., hsp90, activator of hsp90, 60 kda hsp, 10 kda hsp, hsp83-like, hsc70-4, and hsf5), while dsRNA alone resulted in increased expression of hsp90. The Toll pathway is activated by a family of pathogen recognition receptors (PRRs) (e.g., peptidoglycan receptor proteins (PGRPs) and Gram(−) binding proteins) that bind fungal and bacterial PAMPs. The Toll pathway is activated in some insect host-virus combinations, although the activation mechanism is unknown. Following PAMP binding, a serine protease cascade results in cleavage of pro-Spaetzle into mature Spaetzle. The honey bee genome encodes two putative spaetzle orthologues, which bind the membrane-anchored Toll receptor. Toll dimerization results in the recruitment of dMyD88, Tube and Pelle. Pelle is likely involved in degradation of NF-κB inhibitors (e.g., Cactus-1, Cactus-2, Cactus-3), resulting in the release of transcription factors Dorsal-1A and Dorsal-1B. Nuclear translocation of Dorsal results in increased expression of antimicrobial peptides (AMPs) and Amel\102. The Imd pathway is activated by Peptidoglycan recognition protein LC (PGRP-LC) binding to diaminopimelic-containing peptidoglycan of Gram(−) bacteria, followed by activation of the adaptor protein Immune deficiency (Imd), Relish phosphorylation by the IKK complex (IkB kinase) and cleavage of Relish by the caspase Dredd (Death-related ced-3/Nedd2-like). Relish transcriptionally regulates expression of AMPs and other genes involved in antimicrobial defense. The JNK pathway is also activated by TAK (Transforming growth factor-activated kinase 1) and TAB2/3 (TAK binding protein 2 and 3), resulting in AMP expression and/or apoptosis. In Drosophila, binding of vesicular stomatitis virus to the Toll-7 receptor promotes autophagy, likely by inhibiting the PI3/Akt/Tor (phosphatidylinositol 3-kinase/Protein kinase B/Target of rapamycin) pathway which suppresses autophagy. The honey bee genome encodes for one gene in the Toll-7/2 clade, 18-wheeler (Am18w), which shares ~49% aa identity with DmToll-7 and ~45% aa identity with DmToll-2. The role of the Am18w protein in antiviral defense and autophagy in honey bees is unknown. In insects, Eicosanoid biosynthesis begins with the induction of PLA2 (Phospholipase 2) from signal cascades downstream of viral, fungal, or bacterial PAMP recognition. Activated PLA2 hydrolyzes arachidonic acid (AA) from cellular phospholipids. Eicosonoid production likely occurs via oxidation of AA by an unidentified enzyme. Eicosanoids are critical for nodulation and aid in phagocytosis, micro-aggregation, adhesion, and release of prophenoloxidase (PPO) from hemocytes. Experimental evidence also suggests endocytosis, melanization and MAPK pathways are involved in honey bee antiviral defense. Adapted with permission from Brutscher et al., Current Opinion in Insect Science, 2015 [].

Automatic matches of the figure's words to Homo sapiens gene names (unchecked): FADD, TAB2, UNC80, AGO2
